Multi-Target Drugs for Kidney Diseases
Multi-Target Drugs for Kidney Diseases. John D. Imig, et al. Kidney360. 2021 Oct 28;2(10):1645-1653. PMC8785794, F1

Kidney diseases have several targets for multi-target drugs. In CKD, diabetes and hypertension contribute to 70%–80% of all patients with CKD (top). Factors contributing to CKD include endothelial dysfunction, TGF-β signaling, inflammation, hypoxia, mitochondrial injury, and oxidative stress. Kidney injury in CKD involves the mesangial matrix, podocyte damage, tubulointerstitial fibrosis, and glomerulosclerosis. AKI can be caused by drug toxicity, ischemia during thoracic surgeries, and septic infections (bottom left). Therapeutic targets for AKI include hypoxia-inducible factor (HIF) signaling, mitochondrial function and reactive oxygen species (ROS), peroxisome proliferator-activated receptor γ (PPARγ)/PPARγ coactivator 1α (PGC-1α) pathway, and fructokinase signaling and inflammation. For glomerular diseases, therapeutic targets include mesangial cells and TNFα; leukocytes and complement 5 (C5); neutrophils and macrophages and TNFα, IL-1β, and IL-6 signaling; T cells and TNFα/intracellular adhesion molecule (ICAM), and signaling pathways resulting in podocyte damage (bottom right).
